Left side:
- glycyl-L-glutamate [Gly-Glu(1−)] (outside): CHEBI:73784; formula C7H11N2O5, charge -1; SMILES [NH3+]CC(=O)N[C@@H](CCC(=O)[O-])C(=O)[O-]
- 3 x H(+) [hydron] (outside): CHEBI:15378; formula H, charge 1; SMILES [H+]
Right side:
- glycyl-L-glutamate [Gly-Glu(1−)] (inside): CHEBI:73784; formula C7H11N2O5, charge -1; SMILES [NH3+]CC(=O)N[C@@H](CCC(=O)[O-])C(=O)[O-]
- 3 x H(+) [hydron] (inside): CHEBI:15378; formula H, charge 1; SMILES [H+]
Reaction SMILES (left to right): [NH3+]CC(=O)N[C@@H](CCC(=O)[O-])C(=O)[O-].[H+].[H+].[H+]>>[NH3+]CC(=O)N[C@@H](CCC(=O)[O-])C(=O)[O-].[H+].[H+].[H+]
Status: approved, transport across a membrane, chemically balanced.

Enzymes curated in Swiss-Prot (5 proteins, 5 organisms):
- Rattus norvegicus (Rat): Slc15a2, Solute carrier family 15 member 2 (Q63424; physiological direction left-to-right; experimental; PMID:9915809)
- Danio rerio (Zebrafish) (Brachydanio rerio): slc15a2, Solute carrier family 15 member 2 (B0S6T2; physiological direction left-to-right; by similarity)
- Homo sapiens (Human): SLC15A2, Solute carrier family 15 member 2 (Q16348; physiological direction left-to-right; by similarity)
- Mus musculus (Mouse): Slc15a2, Solute carrier family 15 member 2 (Q9ES07; physiological direction left-to-right; by similarity)
- Oryctolagus cuniculus (Rabbit): SLC15A2, Solute carrier family 15 member 2 (P46029; physiological direction left-to-right; by similarity)

Literature: PMID:9915809

These participants make up RHEA:76175: glycyl-L-glutamate(out) + 3 H(+)(out) = glycyl-L-glutamate(in) + 3 H(+)(in)
